Compound: L-Homoserine lactone
KEGG compound C19777

## Properties
Formula: C4H7NO2
Exact mass: 101.0477
Mol weight: 101.10

## Reactions
N-Acyl-L-homoserine lactone + H2O <=> L-Homoserine lactone + Carboxylate (R09646, EC 3.5.1.97)
S-Adenosyl-L-methionine <=> L-Homoserine lactone + 5'-Methylthioadenosine (R13107, EC 4.4.1.42)

## Cross-references
PubChem: 135626244
PDB-CCD: HSL[PDBj]
